Organism: Prochlorococcus marinus (strain MIT 9301)

Member: D-fructose 1,6-bisphosphatase class 2/sedoheptulose 1,7-bisphosphatase, gene P9301_08271, UniProt A3PCH5, EC 3.1.3.11, 3.1.3.37
  beta-D-fructose 1,6-bisphosphate + H2O = beta-D-fructose 6-phosphate + phosphate [RHEA:11064]
  D-sedoheptulose 1,7-bisphosphate + H2O = D-sedoheptulose 7-phosphate + phosphate [RHEA:17461]
  Cofactors: Mn(2+)

Pathway: Calvin cycle (carbohydrate biosynthesis) in Prochlorococcus marinus (strain MIT 9301).
